MNXR186337: reaction in the MetaNetX namespace

Reaction: (31R)-8-ethyl-12-methylbacteriochlorophyll d (MNXM1100688) + diphosphate (MNXM11) = (31R)-8-ethyl-12-methylbacteriochlorophyllide d (MNXM1100849) + (2E,6E)-farnesyl diphosphate (MNXM1363833)
Not balanced or not checked.
Compounds:
- (31R)-8-ethyl-12-methylbacteriochlorophyll d (MNXM1100688; seedM:cpd33788)
- diphosphate (MNXM11; chebi:33019), HO7P2, charge -3, SMILES [H]OP(=O)([O-])OP(=O)([O-])[O-]
- (31R)-8-ethyl-12-methylbacteriochlorophyllide d (MNXM1100849; seedM:cpd35144)
- (2E,6E)-farnesyl diphosphate (MNXM1363833; chebi:175763), C15H25O7P2, charge -3, SMILES CC(C)=CCC/C(C)=C/CC/C(C)=C/COP(=O)([O-])OP(=O)([O-])[O-]

The same reaction in each source database:
- ModelSEED rxn45503: Farnesyldiphosphate + (31R)-8-ethyl-12-methylbacteriochlorophyllide d = PPi + (31R)-8-ethyl-12-methylbacteriochlorophyll d
